hsa-miR-206
Homo sapiens, DIANA-TarBase

Experimentally supported targets (2):
- UTRN (utrophin)
- FSTL1 (follistatin like 1)
